nicotinate D-ribonucleotide(2-) (Homo sapiens): relations recorded in Recon X
Pathway Commons derived these pairs by rule from the database's reactions. Any PMIDs belong to those reactions, and may not test the pair.

nicotinate D-ribonucleotide(2-) is produced from 5-O-phosphonato-alpha-D-ribofuranosyl diphosphate(5-) [PMID 17604275]; D-ribosylnicotinate; NMN(-) [PMID 7021549]; Nicotinate [PMID 17604275]; Nicotinic acid [PMID 17604275]; deamido-NAD(+) [PMID 11579996, 11946484, 12574164, 14516279].
nicotinate D-ribonucleotide(2-) is used to produce 5-O-phosphonato-alpha-D-ribofuranosyl diphosphate(5-) [PMID 17604275]; D-ribosylnicotinate; NMN(-) [PMID 7021549]; Nicotinate [PMID 17604275]; Nicotinic acid [PMID 17604275]; deamido-NAD(+) [PMID 11027696, 11579996, 11946484, 12574164, 14516279].
nicotinate D-ribonucleotide(2-) reacts with Diphosphate [PMID 17604275]; adenosine 5'-monophosphate [PMID 11579996, 11946484]; ammonium [PMID 7021549].